MNXR160358: Delta-6 desaturase (16:1(9Z)/18:4(6Z,9Z,12Z,15Z))(PC sn-2)

Reaction: Phosphatidylcholine(16:1(9Z)/18:3(9Z,12Z,15Z)) + 2 NADH + 2 Ferricytochrome b5 + O2 = Phosphatidylcholine(16:1(9Z)/18:4(6Z,9Z,12Z,15Z)) + 2 Ferrocytochrome b5 + 2 NAD(+) + 2 H2O
Not balanced or not checked.
Compounds:
- Phosphatidylcholine(16:1(9Z)/18:3(9Z,12Z,15Z)) (MNXM1093738; biggM:pc1619Z183n3)
- NADH (MNXM10; chebi:57945), C21H27N7O14P2, charge -2, SMILES NC(=O)C1=CN([C@@H]2O[C@H](COP(=O)([O-])OP(=O)([O-])OC[C@H]3O[C@@H](N4C=NC5=C4N=CN=C5N)[C@H](O)[C@@H]3O)[C@@H](O)[C@H]2O)C=CC1
- Ferricytochrome b5 (MNXM726596; biggM:ficytb5)
- O2 (MNXM735438; chebi:15379), O2, charge 0, SMILES O=O
- Phosphatidylcholine(16:1(9Z)/18:4(6Z,9Z,12Z,15Z)) (MNXM1093740; biggM:pc1619Z184n3)
- Ferrocytochrome b5 (MNXM726614; biggM:focytb5)
- NAD(+) (MNXM8; chebi:57540), C21H26N7O14P2, charge -1, SMILES NC(=O)C1=CC=C[N+]([C@@H]2O[C@H](COP(=O)([O-])OP(=O)([O-])OC[C@H]3O[C@@H](N4C=NC5=C4N=CN=C5N)[C@H](O)[C@@H]3O)[C@@H](O)[C@H]2O)=C1
- H2O (WATER; mnx:WATER), H2O, charge 0, SMILES [H]O[H]

The same reaction in each source database:
- BiGG PCD6DS_HDE_STA_sn2_c (Delta-6 desaturase (16:1(9Z)/18:4(6Z,9Z,12Z,15Z))(PC sn-2)): 2 H2O H2O + 2 Nicotinamide adenine dinucleotide + 2 Ferrocytochrome b5 + Phosphatidylcholine(16:1(9Z)/18:4(6Z,9Z,12Z,15Z)) = 2 Nicotinamide adenine dinucleotide - reduced + O2 O2 + 2 Ferricytochrome b5 + Phosphatidylcholine(16:1(9Z)/18:3(9Z,12Z,15Z))
